Caption: Various roles of H2S in the stimulation of angiogenesis. H2S can stimulate intracellular Ca2+ mobilization in endothelial cells, which stimulates eNOS via the calcium-calmodulin system. H2S can activate PI3K/Akt pathway resulting in eNOS activation through phosphorylation at Ser1177. H2S can also induce a direct posttranslational modification of eNOS via sulfhydration on Cys443. This action, in turn, can further activate and stabilizes eNOS by promoting its dimerization. H2S can also stimulate the expression of eNOS mRNA, increasing eNOS protein levels. Further downstream, NO produced by eNOS binds to soluble guanylate cyclase (sGC) and induces the formation of cGMP. H2S can inhibit PDE, suppressing the degradation of cGMP and increasing cGMP levels enhancing the activation of its downstream protein kinase, PKG. H2S can open KATP channels on the endothelial cell membrane. H2S can upregulate VEGF and its receptor through HI–F1α upregulation but also through Flt induction. H2S can stimulate angiopoietin/tie system, possibly via the upregulation of Ang1, Ang2 and Tie. H2S can also stimulate various endothelial cell receptors with pro-angiogenic roles, including VEGFR, CXCR1 and VCAM.
Paper: Emerging roles of cystathionine β-synthase in various forms of cancer. Kelly Ascenção, et al. Redox Biol. 2022 Jul;53:102331. PMC9168780, F13
Pathway figure: Emerging roles of cystathionine Beta-synthase in various forms of cancer
